Organism: Homo sapiens
Source: CollecTRI2
Regulator class: DNA-binding transcription factor
Content: signed links from curated resources and from text mining of abstracts (ExTRI2); counts in brackets are statements of an increase or a decrease

Activated targets (1):
- VIM (vimentin): ExTRI2; PMID 31588120

Repressed targets (4):
- BCL2 (BCL2 apoptosis regulator): ExTRI2 (0 up, 2 down); PMID 21624362
- CDH1 (cadherin 1): ExTRI2; PMID 31588120
- BAX (BCL2 associated X, apoptosis regulator): ExTRI2 (0 up, 2 down); PMID 21624362
- BAK1 (BCL2 antagonist/killer 1): ExTRI2; PMID 21624362

Regulator: ZNF689 (zinc finger protein 689)
